Organism: Alkaliphilus metalliredigens (strain QYMF)

Sub-pathway: D-fructose 6-phosphate from N-acetylneuraminate
Step 5 of 5: Glucosamine-6-phosphate deaminase, gene nagB (Amet_4182), UniProt A6TVP5, EC 3.5.99.6
  alpha-D-glucosamine 6-phosphate + H2O = beta-D-fructose 6-phosphate + NH4(+) [RHEA:12172]
  Evidence for the pathway: by sequence model

Pathway: N-acetylneuraminate degradation (amino-sugar metabolism) in Alkaliphilus metalliredigens (strain QYMF).
